ASPA (Homo sapiens): relations recorded in Comparative Toxicogenomics Database
Gene-to-gene relations here were derived automatically, often by joining two papers through a shared chemical. They need not mean that one gene acts on the other.

ASPA has its expression controlled by INS [PMID 28628672]; PPARA [PMID 19710929].
ASPA has its state changed by CA1 [PMID 17027983, 17194761, 23720494]; EGF [PMID 1502195, 17027983, 17194761]; HSPA1B [PMID 16513158, 17027983, 17194761]; IFNA1 [PMID 16005709, 17027983, 17194761]; IFNA13 [PMID 16005709, 17027983, 17194761]; IFNG [PMID 17027983, 17194761, 19306086]; IL1A [PMID 1502195, 9278552, 17027983, 17194761]; IL1B [PMID 1502195, 17027983, 17194761]; IL6 [PMID 16513158, 17027983, 17194761, 20471814, 21333594]; LEP [PMID 10965932, 17027983, 17194761]; MCOLN1 [PMID 17027983, 17194761, 20864526]; MIR182 [PMID 17027983, 17194761, 22045813]; MIR183 [PMID 17027983, 17194761, 22045813]; MIR96 [PMID 17027983, 17194761, 22045813]; NBDY [PMID 17027983, 17194761, 23720494]; NGB [PMID 17027983, 17194761, 19154338]; PPCDC [PMID 17027983, 17194761, 23720494]; PSEN1 [PMID 17027983, 17194761, 21239495]; SLC11A2 [PMID 17027983, 17194761, 19306086]; SLC30A1 [PMID 17027983, 17194761, 18615482]; SLC30A2 [PMID 17027983, 17065149, 17126599, 17194761, 17349999, 19494234 and 1 more]; SLC30A3 [PMID 17027983, 17194761, 17349999]; SLC30A5 [PMID 17027983, 17194761, 17234632]; SLC30A8 [PMID 16984975, 17027983, 17194761]; SLC39A1 [PMID 11301334, 12888280, 14525987, 15322118, 17027983, 17126599 and 2 more].
ASPA has its state changed by SLC39A4 [PMID 12801924, 14709598, 15322118, 17027983, 17126599, 17194761 and 1 more]; SLC39A6 [PMID 12839489, 17027983, 17126599, 17194761, 18272141]; SLC39A8 [PMID 17027983, 17194761, 18390834]; TNF [PMID 7532385, 16513158, 17027983, 17194761, 19306086]; TRPM7 [PMID 17027983, 17194761, 30770447]; TRPV5 [PMID 17027983, 17194761, 23968883]; TRPV6 [PMID 17027983, 17194761, 21146870].
ASPA is affected by 1,10-phenanthroline [PMID 17027983]; 2,3,7,8-tetrachlorodibenzodioxine [PMID 21570461, 22298810, 26377647]; 3-isobutyl-1-methyl-7H-xanthine [PMID 28628672]; 4,4'-sulfonyldiphenol [PMID 27685785]; CGP 52608 [PMID 28238834]; Zinc deficiency; aflatoxin B1 [PMID 20106945, 22100608, 27153756, 30157460]; alpha phellandrene [PMID 25075043]; benzo[a]pyrene [PMID 22316170, 27901495]; bisphenol A [PMID 28628672]; bisphenol F [PMID 34186270]; cyclosporin A [PMID 20106945, 27989131]; dexamethasone [PMID 25047013, 28628672]; ethyl methanesulfonate [PMID 23649840]; ethylenediaminetetraacetic acid [PMID 17027983]; folic acid [PMID 21867686]; formaldehyde [PMID 23649840]; indometacin [PMID 28628672]; methyl methanesulfonate [PMID 23649840]; nickel atom [PMID 24768652, 25583101]; paracetamol [PMID 29067470, 33387578]; pirinixic acid [PMID 19710929]; sodium arsenite [PMID 28589171]; troglitazone [PMID 25572481]; valproic acid [PMID 29154799].
ASPA is in a complex with RORA.